Pathway figure: Cellular Signalling and Photobiomodulation in Chronic Wound Repair
Paper: Cellular Signalling and Photobiomodulation in Chronic Wound Repair. Thobekile S. Leyane, et al. Int J Mol Sci. 2021 Oct;22(20):11223. PMC8537491, F2
Text mining of the figure suggests these Homo sapiens genes: MTOR, EIF4E, ID1, SMURF2, SMURF1, GRB2

Caption: Schematic representation of the intracellular signalling pathways activated by PBM. The intracellular signalling pathways activated by PBM include the MAPK, PI3K/Akt/mTOR, JAK/STAT, BMP/Smad, and TFG-β/Smad pathway. Intracellular signalling pathways are activated in response to a wide array of extracellular signals and are frequently activated in parallel. They are integrated by positive and negative feedback and generate numerous biological signals that depend on the stimulus and on the activated cell type.
